SORBS3 (Homo sapiens): relations recorded in Comparative Toxicogenomics Database
This database curates links between chemicals and genes. Its gene-to-gene pairs are inferred by rule, often only because both genes are linked to the same chemical, so the cited papers may not show a direct effect.

SORBS3 has its expression controlled by PPARA [PMID 19710929].
SORBS3 has its state changed by OGA.
SORBS3 is affected by 2-palmitoylglycerol [PMID 37199045]; 4,4'-sulfonyldiphenol [PMID 34186270]; 5-aza-2'-deoxycytidine [PMID 23300844]; Bisphenol B [PMID 34186270]; CGP 52608 [PMID 28238834]; FR900359 [PMID 37730182]; N(alpha)-methyl-L-tryptophan [PMID 31054353]; Resveratrol [PMID 23557933]; Selenium [PMID 19244175]; aflatoxin B1 [PMID 27153756]; benzo[a]pyrene [PMID 19770486, 20106945, 27901495]; bisphenol A [PMID 30903817]; bisphenol F [PMID 34186270]; caffeine [PMID 35688186]; cisplatin [PMID 23300844, 27392435]; copper(II) sulfate [PMID 18579281, 19549813]; coumarin [PMID 35688186]; cyclosporin A [PMID 25562108]; dicrotophos [PMID 28302478]; diethylstilbestrol [PMID 36621641]; disodium selenite [PMID 18175754]; enzyme inhibitor [PMID 23301498]; ivermectin [PMID 32959892]; methotrexate [PMID 16817978]; paracetamol [PMID 29067470, 33387578].
SORBS3 is affected by pirinixic acid [PMID 19710929]; quinolin-8-ol [PMID 21632981]; sodium arsenite [PMID 25237887]; thimerosal [PMID 27188386]; urethane [PMID 28818685].
SORBS3 is in a complex with RORA; VCL.